Automatic matches of the figure's words to Homo sapiens gene names (unchecked): PTEN, BCR, CD19, BTK, SYK, SRC, CARD11, BCL10, MALT1

Caption: Phospholipids and their binding proteins mediate normal or malignant B cell activation. The B cell receptor (BCR) stimulated with antigen activates BCR signaling pathway by recruiting SYK and PI3K to CD19, a co-receptor of BCR. The lipid raft-localized PI3K transiently synthesizes phosphatidylinositol-3,4,5-trisphosphate (PIP3) at the expense of phosphatidylinositol-4,5-bisphosphate (PIP2) that is stabilized and concentrated by IFITM3 near the BCR signalosome. Consequently, IFITM3 promotes the PIP3-mediated recruitment of downstream effector molecules such as BTK and AKT, thereby enhancing PI3K/AKT signaling. On the other hand, lipid raft-anchored PLCγ hydrolyzes PIP2 into DAG and inositol-1,4,5-trisphosphate (IP3). DAG facilitates the translocation of PKC from the cytoplasm to the lipid raft. Concurrently, the IP3-mediated influx of Ca2+ enables Ca2+ binding to the regulatory domain of PKC, subsequently releasing the catalytic activity of PKC. PKC-mediated activation of NF-ºB signaling is crucial for the proliferation and survival of normal or malignant B cells. Oncogenic lesions in B cell malignancy frequently mimic the active BCR signaling pathway
Paper: Leveraging altered lipid metabolism in treating B cell malignancies. Jaewoong Lee, et al. Prog Lipid Res. 2024 Jul 17;95(NA). PMC11347096, F2
Pathway figure: Phospholipids and their binding proteins mediate normal or malignant B cell activation
